Organism: Homo sapiens

Regulation collected from pathway and interaction resources:
CDC42 (Cell division control protein 42 homolog) activates [this gene product] [ACSN, HINT, IntAct, Lit-BM-17, NCI-PID, SIGNOR, SPIKE, Wang; PMID 10461188, 10559936, 10613909, 10934474, 11248548, 11340065, 11413130, 11950587, 15003621, 15020669, 18719708, 15194684, 35271311, 9418861, 20936779, 15882626, 17145710]
[this gene product] ([this gene product]) activates [this gene product] [HINT, HPRD, IntAct, Lit-BM-17, PhosphoSite, SIGNOR, dbPTM, iPTMnet; PMID 11283256, 23414517, 29382705]
PPM1A (Protein phosphatase 1A) acts on [this gene product] [DEPOD; PMID 18586681]
Signalling regulators without a cited paper, each activates [this gene product]: RIPK1 [Cui2007, Wang]
AR (Androgen receptor) regulates transcription of [this gene product] [HTRIdb; PMID 20610535]
TRIM28 (Transcription intermediary factor 1-beta) regulates transcription of [this gene product] [PAZAR; PMID 17542650]
Small molecules without a cited paper, each acts on [this gene product]: 3062316 [CancerDrugsDB]
Phosphorylation at Ser234 by [this gene product] [PhosphoSite, SIGNOR; PMID 11283256]
Phosphorylation at Thr240 by [this gene product] [PhosphoSite, RLIMS-P, SIGNOR; PMID 24553779, 11283256]
Phosphorylation at Thr403 by [this gene product] [PhosphoSite, SIGNOR; PMID 11283256]
Phosphorylation at Ser1003 by [this gene product] [PhosphoSite, RLIMS-P; PMID 29382705]

Intercellular roles and location: intracellular, receptor

Target: CDC42BPA
Identifier: Q5VT25
Protein name: Serine/threonine-protein kinase MRCK alpha